# BGLF4+UBB
Organism: Homo sapiens
Identifier: complex of P0CG47_P13288

Regulation collected from pathway and interaction resources:
ADRM1+PSMA1+PSMA2+PSMA3+PSMA4+PSMA5+PSMA6+PSMA7+PSMB1+PSMB2+PSMB3+PSMB4+PSMB5+PSMB6+PSMB7+PSMC1+PSMC2+PSMC3+PSMC4+PSMC5+PSMC6+PSMD1+PSMD11+PSMD12+PSMD13+PSMD14+PSMD2+PSMD3+PSMD4+PSMD6+PSMD7+PSMD8+SEM1 complex inhibits BGLF4+UBB [SIGNOR; PMID 15571818]